Diphenhydramine
Mus musculus, Comparative Toxicogenomics Database, MeSH D004155

Interactions in context:
- ATG5 protein affects the susceptibility to Diphenhydramine (PMID 22310178)
- GNAI1 results in increased susceptibility to Diphenhydramine (PMID 14614911)
- GNAI2 results in increased susceptibility to Diphenhydramine (PMID 14614911)
- Diphenhydramine affects the reaction [SLC22A5 gene mutant form affects the transport of and affects the abundance of Pyrilamine] (PMID 19821448)
- Diphenhydramine inhibits the reaction [SLC22A5 gene mutant form affects the transport of and affects the abundance of Pyrilamine] (PMID 19821448)

Effects on cell and tissue processes:
- Diphenhydramine results in decreased cardiac muscle cell contraction, in Myocytes, Cardiac, Cells, Cultured (PMID 25479353)
